Glycogen biosynthesis in Desulforudis audaxviator (strain MP104C)

Class: Glycan biosynthesis

Member: Glycogen synthase, gene glgA (Daud_1322), UniProt B1I4F5, EC 2.4.1.21
  [(1->4)-alpha-D-glucosyl](n) + ADP-alpha-D-glucose = [(1->4)-alpha-D-glucosyl](n+1) + ADP + H(+) [RHEA:18189]
  Evidence for the pathway: by sequence model
